MNXR186605: reaction in the MetaNetX namespace

Reaction: 2 NADH + urate = 6,8-dihydroxypurine + 2 NAD(+) + H2O
Not balanced or not checked.
Compounds:
- NADH (MNXM10; chebi:57945), C21H27N7O14P2, charge -2, SMILES NC(=O)C1=CN([C@@H]2O[C@H](COP(=O)([O-])OP(=O)([O-])OC[C@H]3O[C@@H](N4C=NC5=C4N=CN=C5N)[C@H](O)[C@@H]3O)[C@@H](O)[C@H]2O)C=CC1
- urate (MNXM1105965; chebi:17775), C5H4N4O3, charge 0, SMILES O=C1NC(=O)C2=C(N1)NC(=O)N2
- 6,8-dihydroxypurine (MNXM740538; chebi:165832), C5H4N4O2, charge 0, SMILES O=C1NC2=C(N1)C(=O)NC=N2
- NAD(+) (MNXM8; chebi:57540), C21H26N7O14P2, charge -1, SMILES NC(=O)C1=CC=C[N+]([C@@H]2O[C@H](COP(=O)([O-])OP(=O)([O-])OC[C@H]3O[C@@H](N4C=NC5=C4N=CN=C5N)[C@H](O)[C@@H]3O)[C@@H](O)[C@H]2O)=C1
- H2O (WATER; mnx:WATER), H2O, charge 0, SMILES [H]O[H]

The same reaction in each source database:
- ModelSEED rxn45959: H2O + 2 NAD + 6,8-dihydroxypurine = 2 NADH + 2 H+ + Urate
